Organisms with evidence: Escherichia coli K-12 substr. MG1655
Source: MetaCyc

Reaction steps:
1. L-aspartate + ATP => L-aspartyl-4-phosphate + ADP (EC 2.7.2.4)
   enzyme: aspartokinase [Corynebacterium glutamicum], encoded by lysCβ (Cgl0251)
   enzyme: aspartate kinase I [Bacillus subtilis], encoded by dapG (BSU16760); inhibited by meso-diaminopimelate; located in cytosol
   enzyme: aspartate kinase [Escherichia coli], encoded by thrA (b0002); activated by L-homoserine; inhibited by L-threonine (competitive), L-lysine
   enzyme: aspartate kinase [Methanocaldococcus jannaschii], encoded by MJ0571; cofactors: Mg2+; inhibited by L-threonine (competitive)
   enzyme: aspartate kinase [Escherichia coli], encoded by lysC (b4024); inhibited by L-lysine (allosteric), S-(2-aminoethyl)-L-cysteine, L-leucine; located in cytosol
   enzyme: aspartate kinase [Escherichia coli], encoded by metL (b3940); located in cytosol
   enzyme: aspartate kinase [Arabidopsis thaliana], encoded by AK3 (At3g02020)
   enzyme: aspartate kinase II [Bacillus subtilis], encoded by lysCβ (BSU28470); activated by ammonium, K+; inhibited by L-lysine (noncompetitive)
   enzyme: aspartokinase [Halomonas elongata DSM 2581], encoded by lysC (E1V8H0)
   enzyme: aspartate kinase III [Bacillus subtilis], encoded by yclM (BSU03790); activated by L-threonine (allosteric); inhibited by L-lysine (noncompetitive)
2. L-aspartyl-4-phosphate + NADPH + H+ <=> L-aspartate 4-semialdehyde + phosphate + NADP+ (EC 1.2.1.11)
   enzyme: aspartate-semialdehyde dehydrogenase [Methanocaldococcus jannaschii], encoded by asd (MJ0205)
   enzyme: aspartate semialdehyde dehydrogenase [Arabidopsis thaliana], encoded by AT1G14810 (Q8VYI4)
   enzyme: aspartate-β-semialdehyde dehydrogenase [Vibrio cholerae], encoded by asd (VC_2036)
   enzyme: aspartate-semialdehyde dehydrogenase [Halomonas elongata DSM 2581], encoded by asd (E1VB58); inhibited by formaldehyde
   enzyme: aspartate-semialdehyde dehydrogenase [Escherichia coli], encoded by asd (b3433); inhibited by glutathione, boric acid, 5,5'-dithio-bis-2-nitrobenzoate, ammonium, Na+, L-2-amino-4-oxo-5-chloropentanoate (competitive), K+, iodoacetate (noncompetitive), p-hydroxymercuribenzoate (noncompetitive), tris, N-ethylmaleimide (noncompetitive), L-cystine; located in cytosol
   enzyme: aspartate semialdehyde dehydrogenase [Bacillus subtilis], encoded by asd (BSU16750)
3. L-aspartate 4-semialdehyde + NAD(P)H + H+ => L-homoserine + NAD(P)+ (EC 1.1.1.3)
   enzyme: homoserine dehydrogenase [Escherichia coli], encoded by thrA (b0002); activated by L-threonine (allosteric), ATP, K+; inhibited by L-2-amino-4-oxo-5-chloropentanoate
   enzyme: homoserine dehydrogenase [Escherichia coli], encoded by metL (b3940); located in cytosol

Genes (10): lysCβ, dapG, thrA, MJ0571, lysC, metL, AK3, yclM, asd, AT1G14810

Pathway name: L-homoserine biosynthesis

Identifier: HOMOSERSYN-PWY
Pathway class: Other Amino Acid Biosynthesis
Part of: superpathway of L-homoserine and L-methionine biosynthesis; superpathway of L-isoleucine biosynthesis I; superpathway of L-methionine biosynthesis (by sulfhydrylation); superpathway of L-methionine biosynthesis (transsulfuration); superpathway of L-lysine, L-threonine and L-methionine biosynthesis II; superpathway of L-threonine biosynthesis
Linked pathways: L-homoserine -> L-methionine biosynthesis I -> L-threonine biosynthesis; L-homoserine -> L-threonine biosynthesis -> L-methionine biosynthesis I; L-aspartate -> L-aspartate biosynthesis
Expected taxonomic range: Archaea; Viridiplantae; Fungi; Bacteria
References: PMID 11368768

Summary:
The homoserine biosynthesis pathway is a three-step pathway that converts L-aspartate into homoserine. Two of the three enzymes that catalyze the first step in this pathway are bifunctional, also serving to catalyze the final step in the pathway.

The final product of this pathway, homoserine, feeds into biosynthetic pathways for both threonine and methionine. Fittingly, this pathway is regulated by the outputs of both of those pathways. metL is repressed by abundant methionine. thrA is regulated by threonine- and isoleucine-dependent attenuation, and both the aspartate kinase and homoserine dehydrogenase activities of ThrA are inhibited by threonine. The middle enzymatic activity, aspartate semialdehyde dehydrogenase, is subject to some form of repression by both methionine and threonine.
